DMAPP (cpd00202) in ModelSEED biochemistry

formula C5H9O7P2, charge -3, mass 244.0; SMILES CC(C)=CCOP(=O)([O-])OP(=O)([O-])[O-]; InChIKey CBIDRCWHNCKSTO-UHFFFAOYSA-K

Synonyms: 2-Isopentenyl diphosphate; 2-isopentenyl diphosphate; 3-methylbut-2-en-1-yl diphosphate; DMPP; DPP; Dimethylallyl diphosphate; Dimethylallyl pyrophosphate; Dimethylallyl pyrophosphate trianion

KEGG C00235; MetaCyc CPD-4211; ChEBI 57623; BiGG dmpp

Formed in:
- Isopentenyldiphosphate <=> DMAPP (rxn00830, EC 5.3.3.2)
- NADPH + H+ + 1-Hydroxy-2-methyl-2-butenyl 4-diphosphate => H2O + NADP + DMAPP (rxn04996, EC 1.17.1.2)
- NADH + H+ + 1-Hydroxy-2-methyl-2-butenyl 4-diphosphate => H2O + NAD + DMAPP (rxn08352, EC 1.17.1.2)
- NADH + H+ + Isopentenyldiphosphate + coenzyme ferredoxin 420-2 (oxidized) <=> NAD + DMAPP + coenzyme ferredoxin 420-2 (reduced) (rxn10564)
- NADPH + H+ + Isopentenyldiphosphate + coenzyme ferredoxin 420-2 (oxidized) <=> NADP + DMAPP + coenzyme ferredoxin 420-2 (reduced) (rxn10565)
- Alizarin => DMAPP + 1-4-Dihydroxy-2-naphthoate (rxn25376)
- PPi + Geranylgeranyl diphosphate => Isopentenyldiphosphate + DMAPP (rxn30110)
- DMAPP [outside] <=> DMAPP [inside] (rxn34362)
- PPi + (E)-geranyl phosphate => Isopentenyldiphosphate + DMAPP (rxn35574, EC 2.5.1.1)
- ATP + DMAP <=> ADP + DMAPP (rxn59674)
Consumed in:
- L-Tryptophan + DMAPP => PPi + 4-(3-Methylbut-2-enyl)-L-tryptophan (rxn01212, EC 2.5.1.34)
- Isopentenyldiphosphate + DMAPP => PPi + Geranyldiphosphate (rxn01213, EC 2.5.1.1)
- Isopentenyldiphosphate + DMAPP => PPi + Neryl diphosphate (rxn01214, EC 2.5.1.28)
- L-Tryptophan + DMAPP => PPi + Dimethylallyltryptophan (rxn02109, EC 2.5.1.34)
- DMAPP + (-)-Glycinol => PPi + 2 H+ + Glyceollin (rxn02471, EC 2.5.1.36)
- H2O + DMAPP => PPi + Prenol (rxn02524, EC 3.1.7.1)
- 2 DMAPP + Aspulvinone E => 2 PPi + Aspulvinone H (rxn02693, EC 2.5.1.35)
- AMP + DMAPP => PPi + Isopentenyl-AMP (rxn02836, EC 2.5.1.27)
- DMAPP + p-hydroxyphenylpyruvate => PPi + 3-Dimethylallyl-4-hydroxyphenylpyruvate (rxn04578, EC 2.5.1.111)
- DMAPP + (-)-Glycinol => PPi + Glyceocarpin (rxn05032, EC 2.5.1.36)
- DMAPP + (-)-Glycinol => PPi + 4-Dimethylallylglycinol (rxn05033, EC 2.5.1.36)
- DMAPP + Isosalipurpol => PPi + Desmethylxanthohumol (rxn07793, EC 2.5.1.-)
- ATP + H+ + DMAPP => PPi + Isopentenyl-ATP (rxn07841, EC 2.5.1.-, 2.5.1.112)
- ADP + H+ + DMAPP => PPi + Isopentenyl-ADP (rxn07842, EC 2.5.1.-, 2.5.1.112)
- GDP-mannose + DMAPP <=> GDP + M_Polyprenyl_mannose (rxn11358)
- DMAPP => PPi + Isoprene (rxn11733, EC 4.2.3.27)
- GDP-mannose + DMAPP <=> GDP + Polyprenyl-mannose (rxn13530)
- 2 DMAPP => PPi + Lavandulyl diphosphate (rxn13981, EC 2.5.1.69)
- DMAPP + tRNA <=> PPi + tRNA containing 6-isopentenyladenosine (rxn14073, EC 2.5.1.75)
- DMAPP + Leachianone G => PPi + Sophoraflavanone G (rxn14090, EC 2.5.1.71)
- DMAPP + Naringenin => PPi + Flavaprenin (rxn14264, EC 2.5.1.70)
- 2 DMAPP => PPi + Chrysanthemyl diphosphate (rxn14286, EC 2.5.1.67)
- 2 Isopentenyldiphosphate + DMAPP => 2 PPi + (2Z,6Z)-Farnesyl diphosphate (rxn16477, EC 2.5.1.92)
- L-Tryptophan + DMAPP => PPi + 7-(3-Methylbut-2-enyl)-L-tryptophan (rxn16482, EC 2.5.1.80)
- DMAPP + fumigaclavine A <=> PPi + fumigaclavine C (rxn21731)
- H2O + DMAPP => PPi + methylbutenol (rxn23076)
- DMAPP + (6aR,11aR)-3,9-Dihydroxypterocarpan => PPi + Phaseollidin (rxn24048)
- DMAPP + 2'-Hydroxygenistein => PPi + H+ + Luteone (rxn24248, EC 2.5.1.-, 2.5.1.1)
- DMAPP + Genistein => PPi + H+ + Wighteone (rxn24249, EC 2.5.1.-, 2.5.1.1)
- DMAPP + (+-)-Dalbergioidin => PPi + Kievitone (rxn24263)
- DMAPP + 2'-Hydroxygenistein => PPi + 2,3-dehydrokievitone (rxn24264, EC 2.5.1.1)
- DMAPP + 2'-Hydroxygenistein => PPi + Licoisoflavone A (rxn24436, EC 2.5.1.-, 2.5.1.1)
- DMAPP + Genistein => PPi + 3'-prenyl-5,7,4'-trihydroxyisoflavone (rxn24437, EC 2.5.1.-, 2.5.1.1)
- DMAPP + Genistein => PPi + 8-prenyl-5,7,4'-trihydroxyisoflavone (rxn24438, EC 2.5.1.-, 2.5.1.1)
- DMAPP + 4-prenylphlorisovalerophenone => PPi + deoxyhumulone (rxn24457, EC 2.5.1.-, 2.5.1.137)
- DMAPP + 3-Methyl-1-(2,4,6-trihydroxyphenyl)butan-1-one => PPi + 4-prenylphlorisovalerophenone (rxn24458, EC 2.5.1.-)
- DMAPP + Phlorisobutyrophenone => PPi + 4-prenylphlorisobutyrophenone (rxn24459, EC 2.5.1.-)
- DMAPP + 4-prenylphlorisobutyrophenone => PPi + deoxycohumulone (rxn24460, EC 2.5.1.-)
- DMAPP + Umbelliferone => PPi + Demethylsuberosin (rxn24875, EC 2.5.1.-)
- DMAPP + Geranyldiphosphate + deoxycohumulone <=> 2 PPi + H+ + Hyperforin (rxn25382)
- DMAPP + tRNA-Holder <=> PPi + tRNA-Containing-6Isopentenyladenosine (rxn26375, EC 2.5.1.75)
- H2O + DMAPP + NAD-P-OR-NOP <=> H+ + 1-Hydroxy-2-methyl-2-butenyl 4-diphosphate + NADH-P-OR-NOP (rxn26478, EC 1.17.1.2)
- Isopentenyldiphosphate + DMAPP + H2 <=> PPi + 2 H+ + neryl diphosphate (rxn28184)
- DMAPP + Some-tRNA <=> PPi + Prenyl-tRNAs (rxn28296, EC 2.5.1.8)
- NAD + DMAPP => NADH + 1-Hydroxy-2-methyl-2-butenyl 4-diphosphate (rxn30993)
- NADP + DMAPP => NADPH + 1-Hydroxy-2-methyl-2-butenyl 4-diphosphate (rxn30994)
- DMAPP + alpha-Amino-beta-(3-indolyl)-propionic acid => PPi + Dimethylallyltryptophan (rxn39371)
- DMAPP + Fumigaclavine A <=> PPi + Fumigaclavine C (rxn40078, EC 2.5.1.100)
- DMAPP + Brevianamide F => PPi + Tryprostatin B (rxn40168, EC 2.5.1.106)
- DMAPP + Verruculogen => PPi + Fumitremorgin A (rxn40169, EC 2.5.1.107)
- 2 DMAPP + Paxilline => 2 PPi + 21,22-Diprenylpaxilline (rxn40181)
- DMAPP + Paspalinine <=> PPi + Aflatrem (rxn40184, EC 2.5.1.-)
- 2 DMAPP + Terpendole I => 2 PPi + 20,21-Diprenylterpendole I (rxn40188)
- DMAPP + Lolitriol <=> PPi + Lolitrem E (rxn40189)
- DMAPP + Terpendole I <=> PPi + Terpendole J (rxn40195)
- 2 DMAPP + Terpendole C => 2 PPi + 20,21-Diprenylterpendole C (rxn40198)
- 2 DMAPP + Terpendole J => 2 PPi + 20,21-Diprenylterpendole J (rxn40199)
- DMAPP + Brevianamide F => PPi + Deoxybrevianamide E (rxn40250, EC 2.5.1.109)
- DMAPP + 12alpha,13alpha-Dihydroxyfumitremorgin C <=> PPi + Fumitremorgin B (rxn40251, EC 2.5.1.110)
- H2O + DMAPP + Acceptor + nonaflavuxanthin <=> PPi + Donor-H2 + flavuxanthin (rxn41160, EC 2.5.1.cb)
- DMAPP + 16S-rRNA-adenine1408 <=> PPi + N-6-isopentyl adenosine-37 tRNA (rxn41166, EC 2.5.1.75)
- DMAPP + Multifidol => PPi + 4-prenylphlormethylbutanophenone (rxn41210, EC 2.5.1.136)
- 2 Isopentenyldiphosphate + 3 DMAPP => 4 PPi + pendp (rxn41297)
- DMAPP + alpha-acetyl-gamma-(beta-indolyl)methyltetramate => PPi + beta-Cyclopiazonate (rxn41499)
- DMAPP + deoxycohumulone => PPi + H+ + colupulone (rxn41812)
- DMAPP + DHTD => PPi + roquefortine C (rxn41966)
- DMAPP + (R)-benzodiazepine dione => PPi + aszonalenin (rxn42149)
- DMAPP + CPD-19786 <=> PPi + CPD-19787 (rxn42539)
- DMAPP + HTD => PPi + roquefortine D (rxn42622)
- 2 DMAPP + terpendole C => 2 PPi + 20,21-diprenylterpendole C (rxn42806)
- L-Tyrosine + DMAPP => PPi + 4-O-dimethylallyl-L-tyrosine (rxn42815, EC 2.5.1.122)
- DMAPP + Umbelliferone => PPi + Osthenol (rxn42850, EC 2.5.1.139)
- DMAPP + ochrindole D => PPi + 2-hydroxy-6-(1H-indol-3-yl)-5-(3-methylbut-2-en-1-yl)-3-[2-(2-methylbut-3-en-2-yl)-1H-indol-3-yl]-1,4-benzoquinone (rxn42947)
- 3 H+ + DMAPP + Apigenin <=> PPi + Desmethylxanthohumol (rxn42995)
- 2 DMAPP + terpendole J => 2 PPi + 20,21-diprenylterpendole J (rxn43218)
- DMAPP + CPD-19788 <=> PPi + BETA-ACIDS (rxn43378)
- H2O + DMAPP + Lycopene + Acceptor <=> PPi + Donor-H2 + nonaflavuxanthin (rxn43435)
- DMAPP + ardeemin FQ => PPi + ardeemin (rxn43555)
- DMAPP + Geranyldiphosphate + deoxyhumulone <=> 2 PPi + H+ + adhyperforin (rxn43908)
- DMAPP + fusicoccin P <=> PPi + diterpene glucoside (rxn44427)
- H2O + DMAPP + Lycopene => PPi + C.p.482 (rxn44551, EC 2.5.1.cc)
- 3 Isopentenyldiphosphate + DMAPP => 3 PPi + (2Z,6Z,10Z)-tetraprenyl diphosphate (rxn44643, EC 2.5.1.142)
- DMAPP + hapalindole U <=> PPi + ambiguine H (rxn44741, EC 2.5.1.M17)
- DMAPP + terpendole I <=> PPi + terpendole J (rxn45382)
- DMAPP + 6-hydroxy-deoxybrevianamide E => PPi + notoamide S (rxn45390)
- 2 H+ + DMAPP + Acceptor + hydrodidemethylasterriquinone D <=> H2O + PPi + Donor-H2 + ochrindole D (rxn46215)
- DMAPP + 5,10-dihydro-phenazine-1-carboxylate => PPi + 5,10-dihydro-9-dimethylallylphenazine 1-carboxylate (rxn46260, EC 2.5.1.121)
- DMAPP + (2R,3S,4S,7R)-3-(acetyloxy)-4,6-dimethyl-6,11-diazatetracyclo[7.6.1.02,7.012,16]hexadeca-1(16),9,12,14-tetraen-6-ium => PPi + (2R,3S,4S,7R)-3-(acetyloxy)-4,6-dimethyl-10-(2-methylbut-3-en-2-yl)-6,11-diazatetracyclo[7.6.1.02,7.012,16]hexadeca-1(16),9,12,14-tetraen-6-ium (rxn46335, EC 2.5.1.100)
- DMAPP + 2,4,6-Trihydroxybenzophenone => PPi + 5,9,11-trihydroxy-3,3-dimethyl-2,3-dihydropyrano[3,2-a]xanthen-12(1H)-one (rxn46464)
- H2O + DMAPP + 2 Oxidized-ferredoxins <=> 2 H+ + 1-Hydroxy-2-methyl-2-butenyl 4-diphosphate + 2 Reduced-ferredoxins (rxn46587)
- DMAPP + CPD-19787 <=> PPi + CPD-19788 (rxn46607)
- DMAPP + 3,6-dihydroxy-2,5-diindol-3'-yl-1,4-benzoquinone => PPi + asterriquinone C1 (rxn47014)
- H2O + DMAPP + 2-(3-methylbut-2-enyl)-3,4-didehydro-1,2-dihydro-psi,psi-caroten-1-ol => PPi + dihydrobisanhydrobacterioruberin (rxn47034)
- DMAPP + deoxyhumulone => PPi + H+ + Lupulone (rxn47136)
- 2 DMAPP + terpendole I => 2 PPi + 20,21-diprenylterpendole I (rxn47343)
- DMAPP + hapalindole G <=> PPi + ambiguine A (rxn47434)
- DMAPP + 4,6--diprenylphlormethylbutanophenone => PPi + H+ + adlupulone (rxn47744)
- DMAPP + lolitriol <=> PPi + lolitrem E (rxn47823)
- DMAPP + 1-4-Dihydroxy-2-naphthoate => PPi + Alizarin (rxn48207)
- DMAPP + 4-prenylphlormethylbutanophenone => PPi + 4,6--diprenylphlormethylbutanophenone (rxn48307)
- H2O + DMAPP + 2 oxidized [2Fe-2S]-[ferredoxin] <=> 2 H+ + 1-Hydroxy-2-methyl-2-butenyl 4-diphosphate + 2 reduced [2Fe-2S]-[ferredoxin] (rxn49645)
- DMAPP + adenosine(37) in tRNA <=> PPi + N(6)-dimethylallyladenosine(37) in tRNA (rxn49777)
- H2O + DMAPP + Lycopene + Sulfur-Acceptors <=> PPi + 2 H+ + Donor-H2 + nonaflavuxanthin (rxn54030)
- H2O + DMAPP + Sulfur-Acceptors + nonaflavuxanthin <=> PPi + 2 H+ + Donor-H2 + flavuxanthin (rxn54031)
- DMAPP + (S)-3-(indol-3-ylmethyl)-6,7,8,8a-tetrahydropyrrolo[1,2-a]pyrazin-1-one => PPi + (S)-3-{[2-(1,1-dimethylallyl)-indol-3-yl]methyl}-6,7,8,8a-tetrahydropyrrolo[1,2-a]pyrazin-1-one (rxn55231)
- DMAPP + 2,3,4,7,9-pentahydroxy-6-methyl-1H-phenalen-1-one <=> PPi + H+ + 2,4,7,9-tetrahydroxy-6-methyl-8-(2-methylbut-3-en-2-yl)-1-oxo-1H-phenalen-3-ol (rxn55302)
- DMAPP + 1-hydroxy-3-(indol-3-ylmethyl)-6H,7H,8H-5lambda(5)-pyrrolo[1,2-a]pyrazine <=> PPi + 1-hydroxy-3-{[2-(1,1-dimethylallyl)-indol-3-yl]methyl}-6H,7H,8H-5lambda(5)-pyrrolo[1,2-a]pyrazine (rxn55317)
- DMAPP + siccayne => PPi + pestalodiol (rxn55780)
- 4 Isopentenyldiphosphate + DMAPP => 4 PPi + pendp (rxn56184)
- L-Glutamate + DMAPP => PPi + prekainate (rxn56324)
- H2O + DMAPP => Phosphate + H+ + DMAP (rxn56936)
- DMAPP + yaequinolone E => PPi + (4E)-2-methyl-6-methylidenenona-2,4-dienyl-quinolinone B (rxn58718)
- H2O + DMAPP + yaequinolone E => PPi + (2E)-4,8-dimethyl-4-hydroxynona-2,7-dienyl-quinolinone B (rxn58845)
- DMAPP + quinolinone B => PPi + peniprequinolone (rxn59514)